Ortholog: Delta6-protoilludene synthase
KEGG ortholog K22062
Symbol: PRO1
EC: 4.2.3.135

Functional classification
* KEGG Orthology (KO) > Not Included in Pathway or Brite > Unclassified: metabolism > Enzymes with EC numbers
* Enzymes > 4. Lyases > 4.2  Carbon-oxygen lyases > 4.2.3  Acting on phosphates > 4.2.3.135  Delta6-protoilludene synthase

References
* Engels B et al. Cloning and characterization of an Armillaria gallica cDNA encoding protoilludene synthase, which catalyzes the first committed step in the synthesis of antimicrobial melleolides. J Biol Chem 286:6871-8 (2011) PMID:21148562
